octane oxidation (P221-PWY)

Organism: Pseudomonas aeruginosa PAO1
Source: PAMDB

Proteins:
long-chain-fatty-acid--CoA ligase acyl coenzyme A synthetase (fadD2, PA3300); Long-chain-fatty-acid--CoA ligase (fadD, PA3299); rubredoxin reductase (rubB, PA5349)

Metabolites:
Hydrogen ion; AMP; ATP; Water; NADH; NAD+; Oxygen; coenzyme A; diphosphate; n-octane; 1-octanol; octanal; octanoate; octanoyl-CoA

Reactions of these enzymes among the pathway's metabolites:
1. octanoate + ATP + coenzyme A => octanoyl-CoA + AMP + diphosphate; enzyme: long-chain-fatty-acid--CoA ligase acyl coenzyme A synthetase (fadD2), Long-chain-fatty-acid--CoA ligase (fadD)